Organism: Mus musculus
Source: PhosphoSitePlus regulatory sites

Modified sites with a known effect (1):
- S1010 phosphorylation: KKVGRRDsQSSNEFL | domain BMP2K_C | function: intracellular localization | PMID 36739695

Protein: Bmp2k (BMP2 inducible kinase)
Protein type: EC 2.7.11.1; KINASE; Kinase, protein; Protein kinase, Other; Protein kinase, Ser/Thr (non-receptor)
UniProt: Q91Z96
